Dicyclomine
Homo sapiens, Comparative Toxicogenomics Database, MeSH D004025

Interactions in context:
- Dicyclomine inhibits the reaction [SLC22A2 protein results in increased uptake of 4-(4-dimethylaminostyryl)-1-methylpyridinium] (PMID 21599003)
